RHEA:44792: demethylmenaquinone methyltransferase

Enzyme classification: EC 2.1.1.163, demethylmenaquinone methyltransferase
Equation: 2-demethylmenaquinol-12 + S-adenosyl-L-methionine = menaquinol-12 + S-adenosyl-L-homocysteine + H(+)
Left side:
- 2-demethylmenaquinol-12: CHEBI:84551; formula C70H104O2, charge 0; SMILES CC(C)=CCC/C(C)=C/CC/C(C)=C/CC/C(C)=C/CC/C(C)=C/CC/C(C)=C/CC/C(C)=C/CC/C(C)=C/CC/C(C)=C/CC/C(C)=C/CC/C(C)=C/CC/C(C)=C/Cc1cc(O)c2ccccc2c1O
- S-adenosyl-L-methionine [S-adenosyl-L-methionine zwitterion]: CHEBI:59789; formula C15H23N6O5S, charge 1; SMILES C[S+](CC[C@H]([NH3+])C(=O)[O-])C[C@H]1O[C@@H](n2cnc3c(N)ncnc32)[C@H](O)[C@@H]1O
Right side:
- menaquinol-12: CHEBI:84550; formula C71H106O2, charge 0; SMILES CC(C)=CCC/C(C)=C/CC/C(C)=C/CC/C(C)=C/CC/C(C)=C/CC/C(C)=C/CC/C(C)=C/CC/C(C)=C/CC/C(C)=C/CC/C(C)=C/CC/C(C)=C/CC/C(C)=C/Cc1c(C)c(O)c2ccccc2c1O
- S-adenosyl-L-homocysteine [S-adenosyl-L-homocysteine zwitterion]: CHEBI:57856; formula C14H20N6O5S, charge 0; SMILES Nc1ncnc2c1ncn2[C@@H]1O[C@H](CSCC[C@H]([NH3+])C(=O)[O-])[C@@H](O)[C@H]1O
- H(+) [hydron]: CHEBI:15378; formula H, charge 1; SMILES [H+]
Reaction SMILES (left to right): CC(C)=CCC/C(C)=C/CC/C(C)=C/CC/C(C)=C/CC/C(C)=C/CC/C(C)=C/CC/C(C)=C/CC/C(C)=C/CC/C(C)=C/CC/C(C)=C/CC/C(C)=C/CC/C(C)=C/CC1=C(O)C2=CC=CC=C2C(O)=C1.C[S+](CC[C@H]([NH3+])C(=O)[O-])C[C@H]1O[C@@H](N2C=NC3=C2N=CN=C3N)[C@H](O)[C@@H]1O>>CC(C)=CCC/C(C)=C/CC/C(C)=C/CC/C(C)=C/CC/C(C)=C/CC/C(C)=C/CC/C(C)=C/CC/C(C)=C/CC/C(C)=C/CC/C(C)=C/CC/C(C)=C/CC/C(C)=C/CC1=C(O)C2=CC=CC=C2C(O)=C1C.NC1=NC=NC2=C1N=CN2[C@@H]1O[C@H](CSCC[C@H]([NH3+])C(=O)[O-])[C@@H](O)[C@H]1O.[H+]
Status: approved, chemically balanced.
Gene Ontology function: GO:0043770 demethylmenaquinone methyltransferase activity
Cross-references: MetaCyc RXN-9363
Specific form of: a 2-demethylmenaquinol + S-adenosyl-L-methionine = a menaquinol + S-adenosyl-L-homocysteine + H(+) (RHEA:42640)
